MNXR161093: Phospholipid: diacylglycerol acyltransferase (20:5(5Z,8Z,11Z,14Z,17Z)/20:5(5Z,8Z,11Z,14Z,17Z)/20:4(5Z,8Z,11Z,14Z))

Reaction: 1,2-Diacyl-sn-glycerol(20:5(5Z,8Z,11Z,14Z,17Z)/20:5(5Z,8Z,11Z,14Z,17Z)) + Phosphatidylethanolamine(16:1(9Z)/20:4(5Z,8Z,11Z,14Z)) = Triacylglycerol (20:5(5Z,8Z,11Z,14Z,17Z)/20:5(5Z,8Z,11Z,14Z,17Z)/20:4(5Z,8Z,11Z,14Z)) + a 1-acyl-sn-glycero-3-phosphoethanolamine (n-C16:1)
Not balanced or not checked.
Compounds:
- 1,2-Diacyl-sn-glycerol(20:5(5Z,8Z,11Z,14Z,17Z)/20:5(5Z,8Z,11Z,14Z,17Z)) (MNXM1091561; biggM:12dgr205n3)
- Phosphatidylethanolamine(16:1(9Z)/20:4(5Z,8Z,11Z,14Z)) (MNXM1093862; biggM:pe1619Z204n6)
- Triacylglycerol (20:5(5Z,8Z,11Z,14Z,17Z)/20:5(5Z,8Z,11Z,14Z,17Z)/20:4(5Z,8Z,11Z,14Z)) (MNXM1094231; biggM:tag205n3205n3204n6)
- a 1-acyl-sn-glycero-3-phosphoethanolamine (n-C16:1) (MNXM6601; metacycM:CPD0-2151), C21H42NO7P, charge 0, SMILES CCCCCCCCC=CCCCCCC(=O)OC[C@@H](O)COP(=O)([O-])OCC[NH3+]

The same reaction in each source database:
- BiGG PLDAGAT_EPA_EPA_ARA_PE_11_c (Phospholipid: diacylglycerol acyltransferase (20:5(5Z,8Z,11Z,14Z,17Z)/20:5(5Z,8Z,11Z,14Z,17Z)/20:4(5Z,8Z,11Z,14Z))): 1-Acyl-sn-glycero-3-phosphoethanolamine (n-C16:1) + Triacylglycerol (20:5(5Z,8Z,11Z,14Z,17Z)/20:5(5Z,8Z,11Z,14Z,17Z)/20:4(5Z,8Z,11Z,14Z)) = 1,2-Diacyl-sn-glycerol(20:5(5Z,8Z,11Z,14Z,17Z)/20:5(5Z,8Z,11Z,14Z,17Z)) + Phosphatidylethanolamine(16:1(9Z)/20:4(5Z,8Z,11Z,14Z))
